Reaction: O-[S-(3-hydroxy-5-benzoyl)pantetheine-4'-phosphoryl]serine residue (MNXM10688) + malonyl-CoA (MNXM1106093) + 2 (S)-methylmalonyl-CoA (MNXM1107904) + 4 H(+) (MNXM1) + NADPH (MNXM738702) = tetraketide-[rifamycin PKS] (MNXM12893) + 3 CO2 (MNXM13) + NADP(+) (MNXM5) + 3 CoA (MNXM727276)
Mass and charge balanced.

The same reaction in each source database:
- ModelSEED: NADPH + 4 H+ + Malonyl-CoA + 2 D-methylmalonyl-CoA + Amino-Hydroxybenzoyl-Acps = NADP + 3 CoA + 3 CO2 + Rifamycin-Tetraketide-Acps

Names: RXN-9594.c

Source identifiers: ModelSEED rxn25687
MetaNetX MNXR177508
